Drug group: Emedastine
KEGG drug group DG01144

## Class
- Anti-allergic agent
- DG01557  Histamine receptor antagonist
- DG01482  Histamine receptor H1 antagonist

## Members
- D07890  Emedastine (INN)
- D02249  Emedastine difumarate (JP19/USP)  <JP>

## Comment
- ATC code: S01GX06
